N-succinylarginine dihydrolase
Rhea reaction RHEA:19533

Enzyme classification: EC 3.5.3.23, N-succinylarginine dihydrolase
Equation: N(2)-succinyl-L-arginine + 2 H2O + 2 H(+) = N(2)-succinyl-L-ornithine + 2 NH4(+) + CO2
Left side:
- N(2)-succinyl-L-arginine [N2-(3-carboxylatopropionyl)-L-arginine(1−)]: CHEBI:58241; formula C10H17N4O5, charge -1; SMILES NC(=[NH2+])NCCC[C@H](NC(=O)CCC(=O)[O-])C(=O)[O-]
- 2 x H2O [water]: CHEBI:15377; formula H2O, charge 0; SMILES O
- 2 x H(+) [hydron]: CHEBI:15378; formula H, charge 1; SMILES [H+]
Right side:
- N(2)-succinyl-L-ornithine [N2-succinyl-L-ornithinate(1−)]: CHEBI:58514; formula C9H15N2O5, charge -1; SMILES [NH3+]CCC[C@H](NC(=O)CCC(=O)[O-])C(=O)[O-]
- CO2 [carbon dioxide]: CHEBI:16526; formula CO2, charge 0; SMILES O=C=O
- 2 x NH4(+) [ammonium]: CHEBI:28938; formula H4N, charge 1; SMILES [NH4+]
Reaction SMILES (left to right): NC(=[NH2+])NCCC[C@H](NC(=O)CCC(=O)[O-])C(=O)[O-].[H]O[H].[H]O[H].[H+].[H+]>>[NH3+]CCC[C@H](NC(=O)CCC(=O)[O-])C(=O)[O-].[H][N+]([H])([H])[H].[H][N+]([H])([H])[H].O=C=O
Status: approved, chemically balanced.
Gene Ontology function: GO:0009015 N-succinylarginine dihydrolase activity
Cross-references: EcoCyc SUCCARGDIHYDRO-RXN; MetaCyc SUCCARGDIHYDRO-RXN; KEGG R04189

Enzymes curated in Swiss-Prot (138 proteins, 137 organisms):
- Escherichia coli (strain K12): astB, N-succinylarginine dihydrolase (P76216; physiological direction left-to-right; experimental; PMID:15703173)
- Acinetobacter baumannii (strain AB0057): astB, N-succinylarginine dihydrolase (B7IA89; by sequence model)
- Acinetobacter baumannii (strain AB307-0294): astB, N-succinylarginine dihydrolase (B7GVV0; by sequence model)
- Acinetobacter baumannii (strain ACICU): astB, N-succinylarginine dihydrolase (B2HZS3; by sequence model)
- Acinetobacter baumannii (strain ATCC 17978 / DSM 105126 / CIP 53.77 / LMG 1025 / NCDC KC755 / 5377): astB, N-succinylarginine dihydrolase (A3M9D2; by sequence model)
- Acinetobacter baumannii (strain AYE): astB, N-succinylarginine dihydrolase (B0V7X3; by sequence model)
- Acinetobacter baumannii (strain SDF): astB, N-succinylarginine dihydrolase (B0VQ88; by sequence model)
- Acinetobacter baylyi (strain ATCC 33305 / BD413 / ADP1): astB, N-succinylarginine dihydrolase (Q6FCP9; by sequence model)
- Aeromonas hydrophila subsp. hydrophila (strain ATCC 7966 / DSM 30187 / BCRC 13018 / CCUG 14551 / JCM 1027 / KCTC 2358 / NCIMB 9240 / NCTC 8049): astB, N-succinylarginine dihydrolase (A0KMV4; by sequence model)
- Aliivibrio fischeri (strain ATCC 700601 / ES114) (Vibrio fischeri): astB, N-succinylarginine dihydrolase (Q5DZ79; by sequence model)
- Aliivibrio fischeri (strain MJ11) (Vibrio fischeri): astB, N-succinylarginine dihydrolase (B5EV09; by sequence model)
- Aliivibrio salmonicida (strain LFI1238) (Vibrio salmonicida (strain LFI1238)): astB, N-succinylarginine dihydrolase (B6EQ59; by sequence model)
- Burkholderia ambifaria (strain ATCC BAA-244 / DSM 16087 / CCUG 44356 / LMG 19182 / AMMD) (Burkholderia cepacia (strain AMMD)): astB, N-succinylarginine dihydrolase (Q0BGU9; by sequence model)
- Burkholderia ambifaria (strain MC40-6): astB, N-succinylarginine dihydrolase (B1YW20; by sequence model)
- Burkholderia cenocepacia (strain ATCC BAA-245 / DSM 16553 / LMG 16656 / NCTC 13227 / J2315 / CF5610) (Burkholderia cepacia (strain J2315)): astB, N-succinylarginine dihydrolase (B4ECZ9; by sequence model)
- Burkholderia cenocepacia (strain HI2424): astB, N-succinylarginine dihydrolase (A0K609; by sequence model)
- Burkholderia lata (strain ATCC 17760 / DSM 23089 / LMG 22485 / NCIMB 9086 / R18194 / 383): astB, N-succinylarginine dihydrolase (Q39I24; by sequence model)
- Burkholderia mallei (strain ATCC 23344): astB, N-succinylarginine dihydrolase (Q62LN4; by sequence model)
- Burkholderia mallei (strain NCTC 10229): astB, N-succinylarginine dihydrolase (A2SA47; by sequence model)
- Burkholderia mallei (strain NCTC 10247): astB, N-succinylarginine dihydrolase (A3MLY7; by sequence model)
- Burkholderia mallei (strain SAVP1): astB, N-succinylarginine dihydrolase (A1V674; by sequence model)
- Burkholderia multivorans (strain ATCC 17616 / 249): astB, N-succinylarginine dihydrolase (A9AD18; by sequence model)
- Burkholderia orbicola (strain AU 1054): astB, N-succinylarginine dihydrolase (Q1BXP0; by sequence model)
- Burkholderia orbicola (strain MC0-3): astB, N-succinylarginine dihydrolase (B1JYT6; by sequence model)
- Burkholderia pseudomallei (strain 1106a): astB, N-succinylarginine dihydrolase (A3NXG1; by sequence model)
- Burkholderia pseudomallei (strain 1710b): astB, N-succinylarginine dihydrolase (Q3JQC7; by sequence model)
- Burkholderia pseudomallei (strain 668): astB, N-succinylarginine dihydrolase (A3NBM6; by sequence model)
- Burkholderia pseudomallei (strain K96243): astB, N-succinylarginine dihydrolase (Q63SD8; by sequence model)
- Burkholderia thailandensis (strain ATCC 700388 / DSM 13276 / CCUG 48851 / CIP 106301 / E264): astB, N-succinylarginine dihydrolase (Q2SXN8; by sequence model)
- Burkholderia vietnamiensis (strain G4 / LMG 22486) (Burkholderia cepacia (strain R1808)): astB, N-succinylarginine dihydrolase (A4JCW1; by sequence model)
- Caulobacter vibrioides (strain ATCC 19089 / CIP 103742 / CB 15) (Caulobacter crescentus): astB2, N-succinylarginine dihydrolase 2 (Q9A7W1; by sequence model); astB1, N-succinylarginine dihydrolase 1 (Q9AAL4; by sequence model)
- Chromobacterium violaceum (strain ATCC 12472 / DSM 30191 / JCM 1249 / CCUG 213 / NBRC 12614 / NCIMB 9131 / NCTC 9757 / MK): astB, N-succinylarginine dihydrolase (Q7NXX6; by sequence model)
- Chromohalobacter israelensis (strain ATCC BAA-138 / DSM 3043 / CIP 106854 / NCIMB 13768 / 1H11) (Chromohalobacter salexigens): astB, N-succinylarginine dihydrolase (Q1QTQ8; by sequence model)
- Citrobacter koseri (strain ATCC BAA-895 / CDC 4225-83 / SGSC4696): astB, N-succinylarginine dihydrolase (A8AHD7; by sequence model)
- Cronobacter sakazakii (strain ATCC BAA-894) (Enterobacter sakazakii): astB, N-succinylarginine dihydrolase (A7MNV7; by sequence model)
- Ectopseudomonas mendocina (strain ymp) (Pseudomonas mendocina): astB, N-succinylarginine dihydrolase (A4XWE6; by sequence model)
- Enterobacter sp. (strain 638): astB, N-succinylarginine dihydrolase (A4W9J8; by sequence model)
- Erwinia tasmaniensis (strain DSM 17950 / CFBP 7177 / CIP 109463 / NCPPB 4357 / Et1/99): astB, N-succinylarginine dihydrolase (B2VEK6; by sequence model)
- Escherichia coli (strain 55989 / EAEC): astB, N-succinylarginine dihydrolase (B7L6L9; by sequence model)
- Escherichia coli (strain ATCC 8739 / DSM 1576 / NBRC 3972 / NCIMB 8545 / WDCM 00012 / Crooks): astB, N-succinylarginine dihydrolase (B1IPI5; by sequence model)
- Escherichia coli (strain K12 / DH10B): astB, N-succinylarginine dihydrolase (B1XGK6; by sequence model)
- Escherichia coli (strain K12 / MC4100 / BW2952): astB, N-succinylarginine dihydrolase (C4ZZA1; by sequence model)
- Escherichia coli (strain SE11): astB, N-succinylarginine dihydrolase (B6IBG5; by sequence model)
- Escherichia coli (strain SMS-3-5 / SECEC): astB, N-succinylarginine dihydrolase (B1LDY6; by sequence model)
- Escherichia coli (strain UTI89 / UPEC): astB, N-succinylarginine dihydrolase (Q1RB48; by sequence model)
- Escherichia coli O127:H6 (strain E2348/69 / EPEC): astB, N-succinylarginine dihydrolase (B7USC6; by sequence model)
- Escherichia coli O139:H28 (strain E24377A / ETEC): astB, N-succinylarginine dihydrolase (A7ZML3; by sequence model)
- Escherichia coli O157:H7: astB, N-succinylarginine dihydrolase (Q7ADE7; by sequence model)
- Escherichia coli O157:H7 (strain EC4115 / EHEC): astB, N-succinylarginine dihydrolase (B5YQ32; by sequence model)
- Escherichia coli O17:K52:H18 (strain UMN026 / ExPEC): astB, N-succinylarginine dihydrolase (B7N581; by sequence model)
- Escherichia coli O1:K1 / APEC: astB, N-succinylarginine dihydrolase (A1ABS6; by sequence model)
- Escherichia coli O45:K1 (strain S88 / ExPEC): astB, N-succinylarginine dihydrolase (B7MAV6; by sequence model)
- Escherichia coli O6:H1 (strain CFT073 / ATCC 700928 / UPEC): astB, N-succinylarginine dihydrolase (Q8FH02; by sequence model)
- Escherichia coli O6:K15:H31 (strain 536 / UPEC): astB, N-succinylarginine dihydrolase (Q0TH85; by sequence model)
- Escherichia coli O7:K1 (strain IAI39 / ExPEC): astB, N-succinylarginine dihydrolase (B7NT32; by sequence model)
- Escherichia coli O8 (strain IAI1): astB, N-succinylarginine dihydrolase (B7M1F7; by sequence model)
- Escherichia coli O81 (strain ED1a): astB, N-succinylarginine dihydrolase (B7MVM4; by sequence model)
- Escherichia coli O9:H4 (strain HS): astB, N-succinylarginine dihydrolase (A8A0T7; by sequence model)
- Escherichia fergusonii (strain ATCC 35469 / DSM 13698 / CCUG 18766 / IAM 14443 / JCM 21226 / LMG 7866 / NBRC 102419 / NCTC 12128 / CDC 0568-73): astB, N-succinylarginine dihydrolase (B7LQ47; by sequence model)
- Hahella chejuensis (strain KCTC 2396): astB, N-succinylarginine dihydrolase (Q2SKP0; by sequence model)
- Idiomarina loihiensis (strain ATCC BAA-735 / DSM 15497 / L2-TR): astB, N-succinylarginine dihydrolase (Q5QWI1; by sequence model)
- Legionella pneumophila (strain Corby): astB, N-succinylarginine dihydrolase (A5ICK4; by sequence model)
- Legionella pneumophila (strain Lens): astB, N-succinylarginine dihydrolase (Q5WVZ3; by sequence model)
- Legionella pneumophila (strain Paris): astB, N-succinylarginine dihydrolase (Q5X4K3; by sequence model)
- Legionella pneumophila subsp. pneumophila (strain Philadelphia 1 / ATCC 33152 / DSM 7513): astB, N-succinylarginine dihydrolase (Q5ZUT4; by sequence model)
- Marinobacter nauticus (strain ATCC 700491 / DSM 11845 / VT8) (Marinobacter aquaeolei): astB, N-succinylarginine dihydrolase (A1U5W7; by sequence model)
- Myxococcus xanthus (strain DK1622): astB, N-succinylarginine dihydrolase (Q1DDF6; by sequence model)
- Nitrosospira multiformis (strain ATCC 25196 / NCIMB 11849 / C 71): astB, N-succinylarginine dihydrolase (Q2Y8M6; by sequence model)
- Novosphingobium aromaticivorans (strain ATCC 700278 / DSM 12444 / CCUG 56034 / CIP 105152 / NBRC 16084 / F199): astB, N-succinylarginine dihydrolase (Q2G9Z6; by sequence model)
- Paraburkholderia phymatum (strain DSM 17167 / CIP 108236 / LMG 21445 / STM815) (Burkholderia phymatum): astB, N-succinylarginine dihydrolase (B2JCG4; by sequence model)
- Paraburkholderia phytofirmans (strain DSM 17436 / LMG 22146 / PsJN) (Burkholderia phytofirmans): astB, N-succinylarginine dihydrolase (B2T314; by sequence model)
- Paraburkholderia xenovorans (strain LB400): astB, N-succinylarginine dihydrolase (Q141D2; by sequence model)
- Photobacterium profundum (strain SS9): astB, N-succinylarginine dihydrolase (Q6LJR6; by sequence model)
- Photorhabdus laumondii subsp. laumondii (strain DSM 15139 / CIP 105565 / TT01) (Photorhabdus luminescens subsp. laumondii): astB, N-succinylarginine dihydrolase (Q7N2H0; by sequence model)
- Pseudoalteromonas atlantica (strain T6c / ATCC BAA-1087): astB, N-succinylarginine dihydrolase (Q15TB5; by sequence model)
- Pseudoalteromonas translucida (strain TAC 125): astB, N-succinylarginine dihydrolase (Q3ID31; by sequence model)
- Pseudomonas aeruginosa (strain ATCC 15692 / DSM 22644 / CIP 104116 / JCM 14847 / LMG 12228 / 1C / PRS 101 / PAO1): astB, N-succinylarginine dihydrolase (O50175; by sequence model)
- Pseudomonas aeruginosa (strain LESB58): astB, N-succinylarginine dihydrolase (B7UY35; by sequence model)
- Pseudomonas aeruginosa (strain UCBPP-PA14): astB, N-succinylarginine dihydrolase (Q02I59; by sequence model)
- Pseudomonas entomophila (strain DSM 28517 / CCUG 61470 / CECT 7985 / L48): astB, N-succinylarginine dihydrolase (Q1I6Z6; by sequence model)
- Pseudomonas fluorescens (strain ATCC BAA-477 / NRRL B-23932 / Pf-5): astB, N-succinylarginine dihydrolase (Q4K838; by sequence model)
- Pseudomonas fluorescens (strain Pf0-1): astB, N-succinylarginine dihydrolase (Q3K886; by sequence model)
- Pseudomonas fluorescens (strain SBW25): astB, N-succinylarginine dihydrolase (C3JXY6; by sequence model)
- Pseudomonas paraeruginosa (strain DSM 24068 / PA7) (Pseudomonas aeruginosa (strain PA7)): astB, N-succinylarginine dihydrolase (A6VA75; by sequence model)
- Pseudomonas putida (strain ATCC 47054 / DSM 6125 / CFBP 8728 / NCIMB 11950 / KT2440): astB, N-succinylarginine dihydrolase (Q88EI5; by sequence model)
- Pseudomonas putida (strain ATCC 700007 / DSM 6899 / JCM 31910 / BCRC 17059 / LMG 24140 / F1): astB, N-succinylarginine dihydrolase (A5W0D6; by sequence model)
- Pseudomonas putida (strain GB-1): astB, N-succinylarginine dihydrolase (B0KR46; by sequence model)
- Pseudomonas putida (strain W619): astB, N-succinylarginine dihydrolase (B1JCH2; by sequence model)
- Pseudomonas savastanoi pv. phaseolicola (strain 1448A / Race 6) (Pseudomonas syringae pv. phaseolicola (strain 1448A / Race 6)): astB, N-succinylarginine dihydrolase (Q48G20; by sequence model)
- Pseudomonas syringae pv. syringae (strain B728a): astB, N-succinylarginine dihydrolase (Q4ZQH9; by sequence model)
- Pseudomonas syringae pv. tomato (strain ATCC BAA-871 / DC3000): astB, N-succinylarginine dihydrolase (Q885J6; by sequence model)
- Rhizorhabdus wittichii (strain DSM 6014 / CCUG 31198 / JCM 15750 / NBRC 105917 / EY 4224 / RW1) (Sphingomonas wittichii): astB, N-succinylarginine dihydrolase (A5V3M9; by sequence model)
- Salmonella agona (strain SL483): astB, N-succinylarginine dihydrolase (B5F7I9; by sequence model)
- Salmonella arizonae (strain ATCC BAA-731 / CDC346-86 / RSK2980): astB, N-succinylarginine dihydrolase (A9MFF9; by sequence model)
- Salmonella dublin (strain CT_02021853): astB, N-succinylarginine dihydrolase (B5FJD5; by sequence model)
- Salmonella enteritidis PT4 (strain P125109): astB, N-succinylarginine dihydrolase (B5QWI7; by sequence model)
- Salmonella gallinarum (strain 287/91 / NCTC 13346): astB, N-succinylarginine dihydrolase (B5RAZ8; by sequence model)
- Salmonella heidelberg (strain SL476): astB, N-succinylarginine dihydrolase (B4TGE3; by sequence model)
- Salmonella newport (strain SL254): astB, N-succinylarginine dihydrolase (B4T3Z7; by sequence model)
- Salmonella paratyphi A (strain AKU_12601): astB, N-succinylarginine dihydrolase (B5BA69; by sequence model)
- Salmonella paratyphi A (strain ATCC 9150 / SARB42): astB, N-succinylarginine dihydrolase (Q5PHC1; by sequence model)
- Salmonella paratyphi B (strain ATCC BAA-1250 / SPB7): astB, N-succinylarginine dihydrolase (A9N275; by sequence model)
- Salmonella schwarzengrund (strain CVM19633): astB, N-succinylarginine dihydrolase (B4TUC4; by sequence model)
- Salmonella typhi: astB, N-succinylarginine dihydrolase (Q8Z6G2; by sequence model)
- Salmonella typhimurium (strain LT2 / SGSC1412 / ATCC 700720): astB, N-succinylarginine dihydrolase (Q8ZPU9; by sequence model)
- Serratia proteamaculans (strain 568): astB, N-succinylarginine dihydrolase (A8GFQ2; by sequence model)
- Shewanella amazonensis (strain ATCC BAA-1098 / SB2B): astB, N-succinylarginine dihydrolase (A1S572; by sequence model)
- Shewanella baltica (strain OS155 / ATCC BAA-1091): astB, N-succinylarginine dihydrolase (A3D5H7; by sequence model)
- Shewanella baltica (strain OS185): astB, N-succinylarginine dihydrolase (A6WP88; by sequence model)
- Shewanella baltica (strain OS195): astB, N-succinylarginine dihydrolase (A9L516; by sequence model)
- Shewanella baltica (strain OS223): astB, N-succinylarginine dihydrolase (B8E786; by sequence model)
- Shewanella denitrificans (strain OS217 / ATCC BAA-1090 / DSM 15013): astB, N-succinylarginine dihydrolase (Q12LR7; by sequence model)
- Shewanella frigidimarina (strain NCIMB 400): astB, N-succinylarginine dihydrolase (Q080J1; by sequence model)
- Shewanella halifaxensis (strain HAW-EB4): astB, N-succinylarginine dihydrolase (B0TP13; by sequence model)
- Shewanella loihica (strain ATCC BAA-1088 / PV-4): astB, N-succinylarginine dihydrolase (A3QF43; by sequence model)
- Shewanella oneidensis (strain ATCC 700550 / JCM 31522 / CIP 106686 / LMG 19005 / NCIMB 14063 / MR-1): astB, N-succinylarginine dihydrolase (Q8EDN7; by sequence model)
- Shewanella pealeana (strain ATCC 700345 / ANG-SQ1): astB, N-succinylarginine dihydrolase (A8H2S2; by sequence model)
- Shewanella piezotolerans (strain WP3 / JCM 13877): astB, N-succinylarginine dihydrolase (B8CN09; by sequence model)
- Shewanella putrefaciens (strain CN-32 / ATCC BAA-453): astB, N-succinylarginine dihydrolase (A4Y7N9; by sequence model)
- Shewanella sediminis (strain HAW-EB3): astB, N-succinylarginine dihydrolase (A8FX76; by sequence model)
- Shewanella sp. (strain ANA-3): astB, N-succinylarginine dihydrolase (A0KVZ2; by sequence model)
- Shewanella sp. (strain W3-18-1): astB, N-succinylarginine dihydrolase (A1RIU9; by sequence model)
- Shewanella woodyi (strain ATCC 51908 / MS32): astB, N-succinylarginine dihydrolase (B1KNK9; by sequence model)
- Shigella boydii serotype 4 (strain Sb227): astB, N-succinylarginine dihydrolase (Q321N7; by sequence model)
- Shigella dysenteriae serotype 1 (strain Sd197): astB, N-succinylarginine dihydrolase (Q32G87; by sequence model)
- Shigella sonnei (strain Ss046): astB, N-succinylarginine dihydrolase (Q3Z293; by sequence model)
- Sphingopyxis alaskensis (strain DSM 13593 / LMG 18877 / RB2256) (Sphingomonas alaskensis): astB, N-succinylarginine dihydrolase (Q1GRR9; by sequence model)
- Yersinia enterocolitica serotype O:8 / biotype 1B (strain NCTC 13174 / 8081): astB, N-succinylarginine dihydrolase (A1JS35; by sequence model)
- Yersinia pestis: astB, N-succinylarginine dihydrolase (Q8D0D8; by sequence model)
- Yersinia pestis (strain Pestoides F): astB, N-succinylarginine dihydrolase (A4TJU4; by sequence model)
- Yersinia pestis bv. Antiqua (strain Angola): astB, N-succinylarginine dihydrolase (A9QZ60; by sequence model)
- Yersinia pestis bv. Antiqua (strain Antiqua): astB, N-succinylarginine dihydrolase (Q1C8A8; by sequence model)
- Yersinia pseudotuberculosis serotype I (strain IP32953): astB, N-succinylarginine dihydrolase (Q66B18; by sequence model)
- Yersinia pseudotuberculosis serotype IB (strain PB1/+): astB, N-succinylarginine dihydrolase (B2K297; by sequence model)
- Yersinia pseudotuberculosis serotype O:1b (strain IP 31758): astB, N-succinylarginine dihydrolase (A7FIL3; by sequence model)
- Yersinia pseudotuberculosis serotype O:3 (strain YPIII): astB, N-succinylarginine dihydrolase (B1JMD0; by sequence model)
- Zymomonas mobilis subsp. mobilis (strain ATCC 31821 / ZM4 / CP4): astB, N-succinylarginine dihydrolase (Q5NNB4; by sequence model)

Literature: PMID:3534538, PMID:2865249, PMID:9696779, PMID:15703173, PMID:9393691
